IL4: innate immunity interactions
Curated in InnateDB. Organism: Homo sapiens.

GATA3 physically associates with IL4 promoter (physical association; IL4 DNA). chromatin immunoprecipitation assay, CD4-positive, alpha-beta T cell, umbilical cord, PMID 21989417
GATA3 physically associates with IL4 promoter (physical association; IL4 DNA). chromatin immunoprecipitation assay, T-helper 2 cell, peripheral blood mononuclear cell, PMID 21849680
GATA3 physically associates with IL4 promoter (physical association; IL4 DNA). chromatin immunoprecipitation assay, lymphocyte, T-lymphocyte cell line, PMID 22226971
IL4 physically associates with IL4R (physical association; IL4 DNA, IL4R DNA). x-ray crystallography, PMID 21889455
IL4 physically associates with IL4RA (physical association; IL4 DNA, IL4R DNA). surface plasmon resonance array, fibroblast, PMID 16751391
IRF1 physically associates with the IL4 promoter (physical association; IL4 DNA). chromatin immunoprecipitation assay, T cell, peripheral blood mononuclear cell, PMID 12479817
IRF1 physically associates with the IL4 promoter (physical association; IL4 DNA). electrophoretic mobility shift assay, T cell, peripheral blood mononuclear cell, PMID 12479817
IRF2 physically associates with the IL4 promoter (physical association; IL4 DNA). chromatin immunoprecipitation assay, T cell, peripheral blood mononuclear cell, PMID 12479817
IRF2 physically associates with the IL4 promoter (physical association; IL4 DNA). electrophoretic mobility shift assay, T cell, peripheral blood mononuclear cell, PMID 12479817
JUN physically associates with IL4 promoter (physical association; IL4 DNA). chromatin immunoprecipitation assay, CD4-positive, alpha-beta T cell, umbilical cord, PMID 21989417
MAPK1 physically associates with IL4 promoter (physical association; IL4 DNA). chromatin immunoprecipitation assay, CD4-positive, alpha-beta T cell, umbilical cord, PMID 21989417
MAPK3 physically associates with IL4 promoter (physical association; IL4 DNA). chromatin immunoprecipitation assay, CD4-positive, alpha-beta T cell, umbilical cord, PMID 21989417
NFATC1 physically associates with IL4 promoter (physical association; IL4 DNA). chromatin immunoprecipitation assay, CD4-positive, alpha-beta T cell, umbilical cord, PMID 21989417
NFATC1 physically associates with IL4 promtoer (physical association; IL4 DNA). chromatin immunoprecipitation assay, B cell, peripheral blood, PMID 21398617
NFATC2 physically associates with IL4 promoter (physical association; IL4 DNA). chromatin immunoprecipitation assay, lymphocyte, T-lymphocyte cell line, PMID 22226971
RELA physically associates with IL4 promoter (physical association; IL4 DNA). chromatin immunoprecipitation assay, CD4-positive, alpha-beta T cell, umbilical cord, PMID 21989417
STAT3 physically associates with IL4 promoter (physical association; IL4 DNA). chromatin immunoprecipitation assay, B cell, peripheral blood, PMID 21398617
YY1 physically associates with IL4 promoter (physical association; IL4 DNA). chromatin immunoprecipitation assay, CD4-positive, alpha-beta T cell, umbilical cord, PMID 21989417